Transport (pathway) (part 6 of 10)

ModelSEED model template for mycobacteria. Each reaction is followed by the functional roles that bring it into a model.

H2O [inside] + ATP [inside] + Gramicidin A [outside] => ADP [inside] + Phosphate [inside] + H+ [inside] + Gramicidin A [inside] (rxn18628; gapfilling)
H2O [inside] + ATP [inside] + gramicidin B [outside] => ADP [inside] + Phosphate [inside] + H+ [inside] + gramicidin B [inside] (rxn18629; gapfilling)
H2O [inside] + ATP [inside] + gramicidin C [outside] => ADP [inside] + Phosphate [inside] + H+ [inside] + gramicidin C [inside] (rxn18630; gapfilling)
H2O [inside] + ATP [inside] + aeruginosin B [outside] => ADP [inside] + Phosphate [inside] + H+ [inside] + aeruginosin B [inside] (rxn18631; gapfilling)
H2O [inside] + ATP [inside] + gly-pro [outside] => ADP [inside] + Phosphate [inside] + H+ [inside] + gly-pro [inside] (rxn18632; gapfilling)
H2O [inside] + ATP [inside] + Angiotonin [outside] => ADP [inside] + Phosphate [inside] + H+ [inside] + Angiotonin [inside] (rxn18633; gapfilling)
H2O [inside] + ATP [inside] + Angiotensin (1-7) [outside] => ADP [inside] + Phosphate [inside] + H+ [inside] + Angiotensin (1-7) [inside] (rxn18634; gapfilling)
H2O [inside] + ATP [inside] + L-balenine [outside] => ADP [inside] + Phosphate [inside] + H+ [inside] + L-balenine [inside] (rxn18636; gapfilling)
H2O [inside] + ATP [inside] + D-Alanyl-(R)-lactate [outside] => ADP [inside] + Phosphate [inside] + H+ [inside] + D-Alanyl-(R)-lactate [inside] (rxn18637; gapfilling)
H2O [inside] + ATP [inside] + D-Alanyl-D-serine [outside] => ADP [inside] + Phosphate [inside] + H+ [inside] + D-Alanyl-D-serine [inside] (rxn18638; gapfilling)
H2O [inside] + ATP [inside] + Glycyl-leucine [outside] => ADP [inside] + Phosphate [inside] + H+ [inside] + Glycyl-leucine [inside] (rxn18639; gapfilling)
H2O [inside] + ATP [inside] + L-Serylglycine [outside] => ADP [inside] + Phosphate [inside] + H+ [inside] + L-Serylglycine [inside] (rxn18640; gapfilling)
H2O [inside] + ATP [inside] + Angiotensin I [outside] => ADP [inside] + Phosphate [inside] + H+ [inside] + Angiotensin I [inside] (rxn18641; gapfilling)
H2O [inside] + ATP [inside] + Glu-Glu [outside] => ADP [inside] + Phosphate [inside] + H+ [inside] + Glu-Glu [inside] (rxn18642; gapfilling)
H2O [inside] + ATP [inside] + beta-homovaline-beta-homoalanine-beta-homoleucine [outside] => ADP [inside] + Phosphate [inside] + H+ [inside] + beta-homovaline-beta-homoalanine-beta-homoleucine [inside] (rxn18643; gapfilling)
H2O [inside] + ATP [inside] + beta-homoalanine-beta-homoleucine [outside] => ADP [inside] + Phosphate [inside] + H+ [inside] + beta-homoalanine-beta-homoleucine [inside] (rxn18644; gapfilling)
H2O [inside] + ATP [inside] + N-Acetyl-D-glucosaminyl-N-acetylmuramoyl-L-Ala-D-glutamyl-6-carboxy- L-lysyl-D-alanine [outside] => ADP [inside] + Phosphate [inside] + H+ [inside] + N-Acetyl-D-glucosaminyl-N-acetylmuramoyl-L-Ala-D-glutamyl-6-carboxy- L-lysyl-D-alanine [inside] (rxn18645; gapfilling)
H2O [inside] + ATP [inside] + N-Acetyl-D-glucosaminyl-N-acetylmuramoyl-L-Ala-D-glutamyl-6-carboxy- L-lysine [outside] => ADP [inside] + Phosphate [inside] + H+ [inside] + N-Acetyl-D-glucosaminyl-N-acetylmuramoyl-L-Ala-D-glutamyl-6-carboxy- L-lysine [inside] (rxn18646; gapfilling)
H2O [inside] + ATP [inside] + met-ala [outside] => ADP [inside] + Phosphate [inside] + H+ [inside] + met-ala [inside] (rxn18647; gapfilling)
H2O [inside] + ATP [inside] + gly-asn [outside] => ADP [inside] + Phosphate [inside] + H+ [inside] + gly-asn [inside] (rxn18648; gapfilling)
H2O [inside] + ATP [inside] + ala-thr [outside] => ADP [inside] + Phosphate [inside] + H+ [inside] + ala-thr [inside] (rxn18649; gapfilling)
H2O [inside] + ATP [inside] + Thiostrepton [outside] => ADP [inside] + Phosphate [inside] + H+ [inside] + Thiostrepton [inside] (rxn18650; gapfilling)
H2O [inside] + ATP [inside] + Kyotorphin [outside] => ADP [inside] + Phosphate [inside] + H+ [inside] + Kyotorphin [inside] (rxn18651; gapfilling)
H2O [inside] + ATP [inside] + gamma-L-Glutamyl-L-cysteinyl-beta-alanine [outside] => ADP [inside] + Phosphate [inside] + H+ [inside] + gamma-L-Glutamyl-L-cysteinyl-beta-alanine [inside] (rxn18652; gapfilling)
H2O [inside] + ATP [inside] + gly-glu [outside] => ADP [inside] + Phosphate [inside] + H+ [inside] + gly-glu [inside] (rxn18653; gapfilling)
H2O [inside] + ATP [inside] + Anserine [outside] => ADP [inside] + Phosphate [inside] + H+ [inside] + Anserine [inside] (rxn18654; gapfilling)
H2O [inside] + ATP [inside] + L-Ala-gamma-D-Glu-DAP-D-Ala [outside] => ADP [inside] + Phosphate [inside] + H+ [inside] + L-Ala-gamma-D-Glu-DAP-D-Ala [inside] (rxn18655; gapfilling)
H2O [inside] + ATP [inside] + L-alanine-L-glutamate [outside] => ADP [inside] + Phosphate [inside] + H+ [inside] + L-alanine-L-glutamate [inside] (rxn18656; gapfilling)
H2O [inside] + ATP [inside] + L-alanine-D-glutamate [outside] => ADP [inside] + Phosphate [inside] + H+ [inside] + L-alanine-D-glutamate [inside] (rxn18657; gapfilling)
H2O [inside] + ATP [inside] + Glycylglycine [outside] => ADP [inside] + Phosphate [inside] + H+ [inside] + Glycylglycine [inside] (rxn18659; gapfilling)
H2O [inside] + ATP [inside] + L-Ala-D-Glu-meso-A2pm [outside] => ADP [inside] + Phosphate [inside] + H+ [inside] + L-Ala-D-Glu-meso-A2pm [inside] (rxn18660; gapfilling)
H2O [inside] + ATP [inside] + Leucyl-leucine [outside] => ADP [inside] + Phosphate [inside] + H+ [inside] + Leucyl-leucine [inside] (rxn18661; gapfilling)
H2O [inside] + ATP [inside] + Viomycin [outside] => ADP [inside] + Phosphate [inside] + H+ [inside] + Viomycin [inside] (rxn18662; gapfilling)
H2O [inside] + ATP [inside] + Ni2+ [outside] => ADP [inside] + Phosphate [inside] + H+ [inside] + Ni2+ [inside] (rxn18663; gapfilling)
H2O [inside] + ATP [inside] + Polyamines [outside] <=> ADP [inside] + Phosphate [inside] + H+ [inside] + Polyamines [inside] (rxn18664; gapfilling)
H2O [inside] + ATP [inside] + N1,N12-Diacetylspermine [outside] => ADP [inside] + Phosphate [inside] + H+ [inside] + N1,N12-Diacetylspermine [inside] (rxn18665; gapfilling)
H2O [inside] + ATP [inside] + Thermospermine [outside] => ADP [inside] + Phosphate [inside] + H+ [inside] + Thermospermine [inside] (rxn18666; gapfilling)
H2O [inside] + ATP [inside] + N1-aminopropylagmatine [outside] => ADP [inside] + Phosphate [inside] + H+ [inside] + N1-aminopropylagmatine [inside] (rxn18667; gapfilling)
H2O [inside] + ATP [inside] + N-(3-aminopropyl)-N'-(3-((3-aminopropyl)amino)propyl)-1,3-propanediamine [outside] => ADP [inside] + Phosphate [inside] + H+ [inside] + N-(3-aminopropyl)-N'-(3-((3-aminopropyl)amino)propyl)-1,3-propanediamine [inside] (rxn18668; gapfilling)
H2O [inside] + ATP [inside] + Quaternary-Amines [outside] <=> ADP [inside] + Phosphate [inside] + H+ [inside] + Quaternary-Amines [inside] (rxn18669; gapfilling)
H2O [inside] + ATP [inside] + Vitamins-B12 [outside] <=> ADP [inside] + Phosphate [inside] + H+ [inside] + Vitamins-B12 [inside] (rxn18670; gapfilling)
H2O [inside] + ATP [inside] + 5-methoxybenzimidazolylcobamide [outside] => ADP [inside] + Phosphate [inside] + H+ [inside] + 5-methoxybenzimidazolylcobamide [inside] (rxn18672; gapfilling)
H2O [inside] + ATP [inside] + Dicopac [outside] => ADP [inside] + Phosphate [inside] + H+ [inside] + Dicopac [inside] (rxn18674; gapfilling)
H2O [inside] + ATP [inside] + Methylcobalamin [outside] => ADP [inside] + Phosphate [inside] + H+ [inside] + Methylcobalamin [inside] (rxn18675; gapfilling)
H2O [inside] + ATP [inside] + hydroxycobalamin [outside] => ADP [inside] + Phosphate [inside] + H+ [inside] + hydroxycobalamin [inside] (rxn18676; gapfilling)
H2O [inside] + ATP [inside] + Fe-siderophores [outside] <=> ADP [inside] + Phosphate [inside] + H+ [inside] + Fe-siderophores [inside] (rxn18677; gapfilling)
H2O [inside] + ATP [inside] + Guanine [outside] => ADP [inside] + Phosphate [inside] + H+ [inside] + Guanine [inside] (rxn18678; gapfilling)
H2O [inside] + ATP [inside] + CAPSULAR-POLYSACCHARIDES [inside] <=> ADP [inside] + Phosphate [inside] + H+ [inside] + CAPSULAR-POLYSACCHARIDES [outside] (rxn18679; gapfilling)
H2O [inside] + ATP [inside] + Lipopolysaccharides [inside] => ADP [inside] + Phosphate [inside] + H+ [inside] + Lipopolysaccharides [outside] (rxn18680; gapfilling)
H2O [inside] + ATP [inside] + KDO-lipid A [inside] => ADP [inside] + Phosphate [inside] + H+ [inside] + KDO-lipid A [outside] (rxn18681; gapfilling)
H2O [inside] + ATP [inside] + Glcp-alpha-octyl [inside] => ADP [inside] + Phosphate [inside] + H+ [inside] + Glcp-alpha-octyl [outside] (rxn18682; gapfilling)
H2O [inside] + ATP [inside] + Galf-beta-1,6-Glcp-alpha-octyl [inside] => ADP [inside] + Phosphate [inside] + H+ [inside] + Galf-beta-1,6-Glcp-alpha-octyl [outside] (rxn18683; gapfilling)
H2O [inside] + ATP [inside] + Manp-alpha-octyl [inside] => ADP [inside] + Phosphate [inside] + H+ [inside] + Manp-alpha-octyl [outside] (rxn18684; gapfilling)
H2O [inside] + ATP [inside] + Galp-alpha-octyl [inside] => ADP [inside] + Phosphate [inside] + H+ [inside] + Galp-alpha-octyl [outside] (rxn18685; gapfilling)
H2O [inside] + ATP [inside] + GlcNAcp-alpha-octyl [inside] => ADP [inside] + Phosphate [inside] + H+ [inside] + GlcNAcp-alpha-octyl [outside] (rxn18686; gapfilling)
H2O [inside] + ATP [inside] + Diphosphoryl hexaacyl lipid A [inside] => ADP [inside] + Phosphate [inside] + H+ [inside] + Diphosphoryl hexaacyl lipid A [outside] (rxn18687; gapfilling)
H2O [inside] + ATP [inside] + Teichoic-Acid [inside] <=> ADP [inside] + Phosphate [inside] + H+ [inside] + Teichoic-Acid [outside] (rxn18688; gapfilling)
H2O [inside] + ATP [inside] + prenyl-P-P-GlcNAc-ManNAc-P-Gro [inside] => ADP [inside] + Phosphate [inside] + H+ [inside] + prenyl-P-P-GlcNAc-ManNAc-P-Gro [outside] (rxn18689; gapfilling)
H2O [inside] + ATP [inside] + Beta-D-Glucans [inside] <=> ADP [inside] + Phosphate [inside] + H+ [inside] + Beta-D-Glucans [outside] (rxn18690; gapfilling)
H2O [inside] + ATP [inside] + beta-Cellobiose [inside] => ADP [inside] + Phosphate [inside] + H+ [inside] + beta-Cellobiose [outside] (rxn18691; gapfilling)
H2O [inside] + ATP [inside] + Cellotriose [inside] => ADP [inside] + Phosphate [inside] + H+ [inside] + Cellotriose [outside] (rxn18692; gapfilling)
H2O [inside] + ATP [inside] + Cellopentaose [inside] => ADP [inside] + Phosphate [inside] + H+ [inside] + Cellopentaose [outside] (rxn18694; gapfilling)
H2O [inside] + ATP [inside] + Cellohexaose [inside] => ADP [inside] + Phosphate [inside] + H+ [inside] + Cellohexaose [outside] (rxn18695; gapfilling)
H2O [inside] + ATP [inside] + Peptides [inside] <=> ADP [inside] + Phosphate [inside] + H+ [inside] + Peptides [outside] (rxn18696; gapfilling)
H2O [inside] + ATP [inside] + Xenobiotic [inside] <=> ADP [inside] + Phosphate [inside] + H+ [inside] + Xenobiotic [outside] (rxn18697; gapfilling)
H2O [inside] + ATP [inside] + 6-Aminopenicillanate [inside] => ADP [inside] + Phosphate [inside] + H+ [inside] + 6-Aminopenicillanate [outside] (rxn18698; gapfilling)
H2O [inside] + ATP [inside] + Cephalosporin C [inside] => ADP [inside] + Phosphate [inside] + H+ [inside] + Cephalosporin C [outside] (rxn18699; gapfilling)
H2O [inside] + ATP [inside] + Rifamycin [inside] => ADP [inside] + Phosphate [inside] + H+ [inside] + Rifamycin [outside] (rxn18701; gapfilling)
H2O [inside] + ATP [inside] + Gramicidin S [inside] => ADP [inside] + Phosphate [inside] + H+ [inside] + Gramicidin S [outside] (rxn18702; gapfilling)
H2O [inside] + ATP [inside] + destruxin B [inside] => ADP [inside] + Phosphate [inside] + H+ [inside] + destruxin B [outside] (rxn18703; gapfilling)
H2O [inside] + ATP [inside] + Concanamycin A [inside] => ADP [inside] + Phosphate [inside] + H+ [inside] + Concanamycin A [outside] (rxn18704; gapfilling)
H2O [inside] + ATP [inside] + bafilomycin A1 [inside] => ADP [inside] + Phosphate [inside] + H+ [inside] + bafilomycin A1 [outside] (rxn18705; gapfilling)
H2O [inside] + ATP [inside] + Vancomycin [inside] => ADP [inside] + Phosphate [inside] + H+ [inside] + Vancomycin [outside] (rxn18706; gapfilling)
H2O [inside] + ATP [inside] + Teicoplanin [inside] => ADP [inside] + Phosphate [inside] + H+ [inside] + Teicoplanin [outside] (rxn18707; gapfilling)
H2O [inside] + ATP [inside] + Ceftriaxone [inside] => ADP [inside] + Phosphate [inside] + H+ [inside] + Ceftriaxone [outside] (rxn18708; gapfilling)
H2O [inside] + ATP [inside] + nisin [inside] => ADP [inside] + Phosphate [inside] + H+ [inside] + nisin [outside] (rxn18709; gapfilling)
H2O [inside] + ATP [inside] + enterocin [inside] => ADP [inside] + Phosphate [inside] + H+ [inside] + enterocin [outside] (rxn18710; gapfilling)
H2O [inside] + ATP [inside] + streptothricin F acid [inside] => ADP [inside] + Phosphate [inside] + H+ [inside] + streptothricin F acid [outside] (rxn18711; gapfilling)
H2O [inside] + ATP [inside] + streptothricin D [inside] => ADP [inside] + Phosphate [inside] + H+ [inside] + streptothricin D [outside] (rxn18712; gapfilling)
H2O [inside] + ATP [inside] + streptothricin D acid [inside] => ADP [inside] + Phosphate [inside] + H+ [inside] + streptothricin D acid [outside] (rxn18713; gapfilling)
H2O [inside] + ATP [inside] + Ciprofloxacin [inside] => ADP [inside] + Phosphate [inside] + H+ [inside] + Ciprofloxacin [outside] (rxn18714; gapfilling)
H2O [inside] + ATP [inside] + Jadomycin B [inside] => ADP [inside] + Phosphate [inside] + H+ [inside] + Jadomycin B [outside] (rxn18715; gapfilling)
H2O [inside] + ATP [inside] + Jadomycin A [inside] => ADP [inside] + Phosphate [inside] + H+ [inside] + Jadomycin A [outside] (rxn18716; gapfilling)
H2O [inside] + ATP [inside] + gaudimycin A [inside] => ADP [inside] + Phosphate [inside] + H+ [inside] + gaudimycin A [outside] (rxn18717; gapfilling)
H2O [inside] + ATP [inside] + gaudimycin B [inside] => ADP [inside] + Phosphate [inside] + H+ [inside] + gaudimycin B [outside] (rxn18718; gapfilling)
H2O [inside] + ATP [inside] + oviedomycin [inside] => ADP [inside] + Phosphate [inside] + H+ [inside] + oviedomycin [outside] (rxn18719; gapfilling)
H2O [inside] + ATP [inside] + Kinamycin D [inside] => ADP [inside] + Phosphate [inside] + H+ [inside] + Kinamycin D [outside] (rxn18720; gapfilling)
H2O [inside] + ATP [inside] + PD116740 [inside] => ADP [inside] + Phosphate [inside] + H+ [inside] + PD116740 [outside] (rxn18721; gapfilling)
H2O [inside] + ATP [inside] + UWM6 [inside] => ADP [inside] + Phosphate [inside] + H+ [inside] + UWM6 [outside] (rxn18722; gapfilling)
H2O [inside] + ATP [inside] + 2,3-Dehydro-UWM6 [inside] => ADP [inside] + Phosphate [inside] + H+ [inside] + 2,3-Dehydro-UWM6 [outside] (rxn18723; gapfilling)
H2O [inside] + ATP [inside] + 8-methyltetraphene-1,5,6,11,12-pentol [inside] => ADP [inside] + Phosphate [inside] + H+ [inside] + 8-methyltetraphene-1,5,6,11,12-pentol [outside] (rxn18724; gapfilling)
H2O [inside] + ATP [inside] + Dehydrorabelomycin [inside] => ADP [inside] + Phosphate [inside] + H+ [inside] + Dehydrorabelomycin [outside] (rxn18725; gapfilling)
H2O [inside] + ATP [inside] + Rabelomycin [inside] => ADP [inside] + Phosphate [inside] + H+ [inside] + Rabelomycin [outside] (rxn18726; gapfilling)
H2O [inside] + ATP [inside] + (3R,12betaS)-3,7,8-trihydroxy-3-methyl-4,12beta-dihydro-2H-tetraphene-1,6-dione [inside] => ADP [inside] + Phosphate [inside] + H+ [inside] + (3R,12betaS)-3,7,8-trihydroxy-3-methyl-4,12beta-dihydro-2H-tetraphene-1,6-dione [outside] (rxn18727; gapfilling)
H2O [inside] + ATP [inside] + 3-(2-formyl-6-hydroxy-4-methylphenyl)-8-hydroxy-1,4-dioxonaphthalene-2-carboxylate [inside] => ADP [inside] + Phosphate [inside] + H+ [inside] + 3-(2-formyl-6-hydroxy-4-methylphenyl)-8-hydroxy-1,4-dioxonaphthalene-2-carboxylate [outside] (rxn18728; gapfilling)
H2O [inside] + ATP [inside] + Megalomicin A [inside] => ADP [inside] + Phosphate [inside] + H+ [inside] + Megalomicin A [outside] (rxn18732; gapfilling)
H2O [inside] + ATP [inside] + megalomicin C [inside] => ADP [inside] + Phosphate [inside] + H+ [inside] + megalomicin C [outside] (rxn18733; gapfilling)
H2O [inside] + ATP [inside] + (1R)-1,2,10,10a-tetrahydrophenazine-1-carboxylate [inside] => ADP [inside] + Phosphate [inside] + H+ [inside] + (1R)-1,2,10,10a-tetrahydrophenazine-1-carboxylate [outside] (rxn18734; gapfilling)
H2O [inside] + ATP [inside] + (1R,6R)-1,2,5,5a,6,7-hexahydrophenazine-1,6-dicarboxylate [inside] => ADP [inside] + Phosphate [inside] + H+ [inside] + (1R,6R)-1,2,5,5a,6,7-hexahydrophenazine-1,6-dicarboxylate [outside] (rxn18735; gapfilling)
H2O [inside] + ATP [inside] + 7-deazaadenosine-7-carboxamide [inside] => ADP [inside] + Phosphate [inside] + H+ [inside] + 7-deazaadenosine-7-carboxamide [outside] (rxn18736; gapfilling)
H2O [inside] + ATP [inside] + 7-deazaadenosine [inside] => ADP [inside] + Phosphate [inside] + H+ [inside] + 7-deazaadenosine [outside] (rxn18737; gapfilling)
H2O [inside] + ATP [inside] + cadeguomycin [inside] => ADP [inside] + Phosphate [inside] + H+ [inside] + cadeguomycin [outside] (rxn18738; gapfilling)
H2O [inside] + ATP [inside] + ahygroscopin-B [inside] => ADP [inside] + Phosphate [inside] + H+ [inside] + ahygroscopin-B [outside] (rxn18739; gapfilling)
H2O [inside] + ATP [inside] + FR-008-III [inside] => ADP [inside] + Phosphate [inside] + H+ [inside] + FR-008-III [outside] (rxn18740; gapfilling)
H2O [inside] + ATP [inside] + Bleomycin A2 [inside] => ADP [inside] + Phosphate [inside] + H+ [inside] + Bleomycin A2 [outside] (rxn18741; gapfilling)
H2O [inside] + ATP [inside] + Bleomycin B2 [inside] => ADP [inside] + Phosphate [inside] + H+ [inside] + Bleomycin B2 [outside] (rxn18742; gapfilling)
H2O [inside] + ATP [inside] + Aureothin [inside] => ADP [inside] + Phosphate [inside] + H+ [inside] + Aureothin [outside] (rxn18743; gapfilling)
H2O [inside] + ATP [inside] + avilamycin A [inside] => ADP [inside] + Phosphate [inside] + H+ [inside] + avilamycin A [outside] (rxn18744; gapfilling)
H2O [inside] + ATP [inside] + colistin B [inside] => ADP [inside] + Phosphate [inside] + H+ [inside] + colistin B [outside] (rxn18745; gapfilling)
H2O [inside] + ATP [inside] + Thiostrepton [inside] => ADP [inside] + Phosphate [inside] + H+ [inside] + Thiostrepton [outside] (rxn18746; gapfilling)
H2O [inside] + ATP [inside] + PA 132 [inside] => ADP [inside] + Phosphate [inside] + H+ [inside] + PA 132 [outside] (rxn18747; gapfilling)
H2O [inside] + ATP [inside] + pentalenolactone D [inside] => ADP [inside] + Phosphate [inside] + H+ [inside] + pentalenolactone D [outside] (rxn18748; gapfilling)
H2O [inside] + ATP [inside] + pentalenolactone F [inside] => ADP [inside] + Phosphate [inside] + H+ [inside] + pentalenolactone F [outside] (rxn18749; gapfilling)
H2O [inside] + ATP [inside] + neopentalenolactone D [inside] => ADP [inside] + Phosphate [inside] + H+ [inside] + neopentalenolactone D [outside] (rxn18750; gapfilling)
H2O [inside] + ATP [inside] + neopentalenolactone F [inside] => ADP [inside] + Phosphate [inside] + H+ [inside] + neopentalenolactone F [outside] (rxn18751; gapfilling)
H2O [inside] + ATP [inside] + pentalenolactone E [inside] => ADP [inside] + Phosphate [inside] + H+ [inside] + pentalenolactone E [outside] (rxn18752; gapfilling)
H2O [inside] + ATP [inside] + neopentalenolactone E [inside] => ADP [inside] + Phosphate [inside] + H+ [inside] + neopentalenolactone E [outside] (rxn18753; gapfilling)
H2O [inside] + ATP [inside] + neopentalenolactone [inside] => ADP [inside] + Phosphate [inside] + H+ [inside] + neopentalenolactone [outside] (rxn18754; gapfilling)
H2O [inside] + ATP [inside] + Abomacetin [inside] => ADP [inside] + Phosphate [inside] + H+ [inside] + Abomacetin [outside] (rxn18755; gapfilling)
H2O [inside] + ATP [inside] + Erythromycin B [inside] => ADP [inside] + Phosphate [inside] + H+ [inside] + Erythromycin B [outside] (rxn18756; gapfilling)
H2O [inside] + ATP [inside] + Erythromycin D [inside] => ADP [inside] + Phosphate [inside] + H+ [inside] + Erythromycin D [outside] (rxn18757; gapfilling)
H2O [inside] + ATP [inside] + Erythromycin E [inside] => ADP [inside] + Phosphate [inside] + H+ [inside] + Erythromycin E [outside] (rxn18758; gapfilling)
H2O [inside] + ATP [inside] + Azithromycin [inside] => ADP [inside] + Phosphate [inside] + H+ [inside] + Azithromycin [outside] (rxn18759; gapfilling)
H2O [inside] + ATP [inside] + Clarithromycin [inside] => ADP [inside] + Phosphate [inside] + H+ [inside] + Clarithromycin [outside] (rxn18760; gapfilling)
H2O [inside] + ATP [inside] + Roxithromycin [inside] => ADP [inside] + Phosphate [inside] + H+ [inside] + Roxithromycin [outside] (rxn18761; gapfilling)
H2O [inside] + ATP [inside] + Mycinamicin III [inside] => ADP [inside] + Phosphate [inside] + H+ [inside] + Mycinamicin III [outside] (rxn18762; gapfilling)
H2O [inside] + ATP [inside] + Mycinamicin IV [inside] => ADP [inside] + Phosphate [inside] + H+ [inside] + Mycinamicin IV [outside] (rxn18763; gapfilling)
H2O [inside] + ATP [inside] + Mycinamicin II [inside] => ADP [inside] + Phosphate [inside] + H+ [inside] + Mycinamicin II [outside] (rxn18764; gapfilling)
H2O [inside] + ATP [inside] + Mycinamicin VI [inside] => ADP [inside] + Phosphate [inside] + H+ [inside] + Mycinamicin VI [outside] (rxn18765; gapfilling)
H2O [inside] + ATP [inside] + Mycinamicin V [inside] => ADP [inside] + Phosphate [inside] + H+ [inside] + Mycinamicin V [outside] (rxn18766; gapfilling)
H2O [inside] + ATP [inside] + L-Oleandrosyl-oleandolide [inside] => ADP [inside] + Phosphate [inside] + H+ [inside] + L-Oleandrosyl-oleandolide [outside] (rxn18767; gapfilling)
H2O [inside] + ATP [inside] + L-Olivosyl-oleandolide [inside] => ADP [inside] + Phosphate [inside] + H+ [inside] + L-Olivosyl-oleandolide [outside] (rxn18768; gapfilling)
H2O [inside] + ATP [inside] + Oleandolide [inside] => ADP [inside] + Phosphate [inside] + H+ [inside] + Oleandolide [outside] (rxn18769; gapfilling)
H2O [inside] + ATP [inside] + YC-17 [inside] => ADP [inside] + Phosphate [inside] + H+ [inside] + YC-17 [outside] (rxn18770; gapfilling)
H2O [inside] + ATP [inside] + 10-Deoxymethynolide [inside] => ADP [inside] + Phosphate [inside] + H+ [inside] + 10-Deoxymethynolide [outside] (rxn18771; gapfilling)
H2O [inside] + ATP [inside] + Methymycin [inside] => ADP [inside] + Phosphate [inside] + H+ [inside] + Methymycin [outside] (rxn18772; gapfilling)
H2O [inside] + ATP [inside] + Neomethymycin [inside] => ADP [inside] + Phosphate [inside] + H+ [inside] + Neomethymycin [outside] (rxn18773; gapfilling)
H2O [inside] + ATP [inside] + Narbomycin [inside] => ADP [inside] + Phosphate [inside] + H+ [inside] + Narbomycin [outside] (rxn18774; gapfilling)
H2O [inside] + ATP [inside] + Pikromycin [inside] => ADP [inside] + Phosphate [inside] + H+ [inside] + Pikromycin [outside] (rxn18775; gapfilling)
H2O [inside] + ATP [inside] + 3-O-Mycarosylerythronolide B [inside] => ADP [inside] + Phosphate [inside] + H+ [inside] + 3-O-Mycarosylerythronolide B [outside] (rxn18776; gapfilling)
H2O [inside] + ATP [inside] + Clindamycin [inside] => ADP [inside] + Phosphate [inside] + H+ [inside] + Clindamycin [outside] (rxn18777; gapfilling)
H2O [inside] + ATP [inside] + lincomycin A [inside] => ADP [inside] + Phosphate [inside] + H+ [inside] + lincomycin A [outside] (rxn18778; gapfilling)
H2O [inside] + ATP [inside] + N-demethyllincomycin [inside] => ADP [inside] + Phosphate [inside] + H+ [inside] + N-demethyllincomycin [outside] (rxn18779; gapfilling)
H2O [inside] + ATP [inside] + lincomycin B [inside] => ADP [inside] + Phosphate [inside] + H+ [inside] + lincomycin B [outside] (rxn18780; gapfilling)
H2O [inside] + ATP [inside] + 8,8a-Deoxyoleandolide [inside] => ADP [inside] + Phosphate [inside] + H+ [inside] + 8,8a-Deoxyoleandolide [outside] (rxn18781; gapfilling)
H2O [inside] + ATP [inside] + glucosyl-oleandomycin [inside] => ADP [inside] + Phosphate [inside] + H+ [inside] + glucosyl-oleandomycin [outside] (rxn18782; gapfilling)
H2O [inside] + ATP [inside] + carbomycin [inside] => ADP [inside] + Phosphate [inside] + H+ [inside] + carbomycin [outside] (rxn18783; gapfilling)
H2O [inside] + ATP [inside] + Erythromycin C [inside] => ADP [inside] + Phosphate [inside] + H+ [inside] + Erythromycin C [outside] (rxn18784; gapfilling)
H2O [inside] + ATP [inside] + Plicamycin [inside] => ADP [inside] + Phosphate [inside] + H+ [inside] + Plicamycin [outside] (rxn18785; gapfilling)
H2O [inside] + ATP [inside] + Daunomycin [inside] => ADP [inside] + Phosphate [inside] + H+ [inside] + Daunomycin [outside] (rxn18786; gapfilling)
H2O [inside] + ATP [inside] + Adriamycin [inside] => ADP [inside] + Phosphate [inside] + H+ [inside] + Adriamycin [outside] (rxn18789; gapfilling)
H2O [inside] + ATP [inside] + Spiramycin [inside] => ADP [inside] + Phosphate [inside] + H+ [inside] + Spiramycin [outside] (rxn18790; gapfilling)
H2O [inside] + ATP [inside] + Neamine [inside] => ADP [inside] + Phosphate [inside] + H+ [inside] + Neamine [outside] (rxn18791; gapfilling)
H2O [inside] + ATP [inside] + Butirosin A [inside] => ADP [inside] + Phosphate [inside] + H+ [inside] + Butirosin A [outside] (rxn18794; gapfilling)
H2O [inside] + ATP [inside] + Neomycin C [inside] => ADP [inside] + Phosphate [inside] + H+ [inside] + Neomycin C [outside] (rxn18795; gapfilling)
H2O [inside] + ATP [inside] + Neomycin B [inside] => ADP [inside] + Phosphate [inside] + H+ [inside] + Neomycin B [outside] (rxn18796; gapfilling)
H2O [inside] + ATP [inside] + Vistamycin [inside] => ADP [inside] + Phosphate [inside] + H+ [inside] + Vistamycin [outside] (rxn18797; gapfilling)
H2O [inside] + ATP [inside] + 6-O-Glc-paromamine [inside] => ADP [inside] + Phosphate [inside] + H+ [inside] + 6-O-Glc-paromamine [outside] (rxn18798; gapfilling)
H2O [inside] + ATP [inside] + Tobramycin [inside] => ADP [inside] + Phosphate [inside] + H+ [inside] + Tobramycin [outside] (rxn18799; gapfilling)
H2O [inside] + ATP [inside] + Apramycin [inside] => ADP [inside] + Phosphate [inside] + H+ [inside] + Apramycin [outside] (rxn18800; gapfilling)
H2O [inside] + ATP [inside] + Nebramycin factor 5' [inside] => ADP [inside] + Phosphate [inside] + H+ [inside] + Nebramycin factor 5' [outside] (rxn18801; gapfilling)
H2O [inside] + ATP [inside] + Nebramycin factor 4 [inside] => ADP [inside] + Phosphate [inside] + H+ [inside] + Nebramycin factor 4 [outside] (rxn18802; gapfilling)
H2O [inside] + ATP [inside] + dibekacin [inside] => ADP [inside] + Phosphate [inside] + H+ [inside] + dibekacin [outside] (rxn18804; gapfilling)
H2O [inside] + ATP [inside] + arbekacin [inside] => ADP [inside] + Phosphate [inside] + H+ [inside] + arbekacin [outside] (rxn18805; gapfilling)
H2O [inside] + ATP [inside] + 6'''-Deamino-6'''-hydroxyneomycin C [inside] => ADP [inside] + Phosphate [inside] + H+ [inside] + 6'''-Deamino-6'''-hydroxyneomycin C [outside] (rxn18806; gapfilling)
H2O [inside] + ATP [inside] + 6'''-Deamino-6'''-dehydro-6'''-oxoneomycin C [inside] => ADP [inside] + Phosphate [inside] + H+ [inside] + 6'''-Deamino-6'''-dehydro-6'''-oxoneomycin C [outside] (rxn18807; gapfilling)
H2O [inside] + ATP [inside] + 2'''-N-Acetyl-6'''-deamino-6'''-hydroxyneomycin C [inside] => ADP [inside] + Phosphate [inside] + H+ [inside] + 2'''-N-Acetyl-6'''-deamino-6'''-hydroxyneomycin C [outside] (rxn18808; gapfilling)
H2O [inside] + ATP [inside] + Lividomycin A [inside] => ADP [inside] + Phosphate [inside] + H+ [inside] + Lividomycin A [outside] (rxn18809; gapfilling)
H2O [inside] + ATP [inside] + Lividomycin B [inside] => ADP [inside] + Phosphate [inside] + H+ [inside] + Lividomycin B [outside] (rxn18810; gapfilling)
H2O [inside] + ATP [inside] + Neomycin F [inside] => ADP [inside] + Phosphate [inside] + H+ [inside] + Neomycin F [outside] (rxn18811; gapfilling)
H2O [inside] + ATP [inside] + 5''-Phosphoribostamycin [inside] => ADP [inside] + Phosphate [inside] + H+ [inside] + 5''-Phosphoribostamycin [outside] (rxn18812; gapfilling)
H2O [inside] + ATP [inside] + Ribosylparomamine [inside] => ADP [inside] + Phosphate [inside] + H+ [inside] + Ribosylparomamine [outside] (rxn18813; gapfilling)
H2O [inside] + ATP [inside] + 2'''-acetyl-6'''-hydroxyparomomycin [inside] => ADP [inside] + Phosphate [inside] + H+ [inside] + 2'''-acetyl-6'''-hydroxyparomomycin [outside] (rxn18814; gapfilling)
H2O [inside] + ATP [inside] + 6'''-hydroxyparomomycin [inside] => ADP [inside] + Phosphate [inside] + H+ [inside] + 6'''-hydroxyparomomycin [outside] (rxn18815; gapfilling)
H2O [inside] + ATP [inside] + 6'''-oxoparomomycin [inside] => ADP [inside] + Phosphate [inside] + H+ [inside] + 6'''-oxoparomomycin [outside] (rxn18816; gapfilling)
H2O [inside] + ATP [inside] + 5''-phosphoribosylparomamine [inside] => ADP [inside] + Phosphate [inside] + H+ [inside] + 5''-phosphoribosylparomamine [outside] (rxn18817; gapfilling)
H2O [inside] + ATP [inside] + gamma-L-Glutamyl-butirosin B [inside] => ADP [inside] + Phosphate [inside] + H+ [inside] + gamma-L-Glutamyl-butirosin B [outside] (rxn18818; gapfilling)
H2O [inside] + ATP [inside] + Butirosin B [inside] => ADP [inside] + Phosphate [inside] + H+ [inside] + Butirosin B [outside] (rxn18819; gapfilling)
H2O [inside] + ATP [inside] + Xylostasin [inside] => ADP [inside] + Phosphate [inside] + H+ [inside] + Xylostasin [outside] (rxn18820; gapfilling)
H2O [inside] + ATP [inside] + Amikacin [inside] => ADP [inside] + Phosphate [inside] + H+ [inside] + Amikacin [outside] (rxn18821; gapfilling)
H2O [inside] + ATP [inside] + Gentamicin A [inside] => ADP [inside] + Phosphate [inside] + H+ [inside] + Gentamicin A [outside] (rxn18822; gapfilling)
H2O [inside] + ATP [inside] + Gentamicin A2 [inside] => ADP [inside] + Phosphate [inside] + H+ [inside] + Gentamicin A2 [outside] (rxn18823; gapfilling)
H2O [inside] + ATP [inside] + gentamicin A2e [inside] => ADP [inside] + Phosphate [inside] + H+ [inside] + gentamicin A2e [outside] (rxn18824; gapfilling)
H2O [inside] + ATP [inside] + G418 [inside] => ADP [inside] + Phosphate [inside] + H+ [inside] + G418 [outside] (rxn18825; gapfilling)
H2O [inside] + ATP [inside] + JI-20B [inside] => ADP [inside] + Phosphate [inside] + H+ [inside] + JI-20B [outside] (rxn18826; gapfilling)
H2O [inside] + ATP [inside] + Gentamicin C2 [inside] => ADP [inside] + Phosphate [inside] + H+ [inside] + Gentamicin C2 [outside] (rxn18827; gapfilling)
H2O [inside] + ATP [inside] + gentamicin C2a [inside] => ADP [inside] + Phosphate [inside] + H+ [inside] + gentamicin C2a [outside] (rxn18828; gapfilling)
H2O [inside] + ATP [inside] + Gentamicin C1 [inside] => ADP [inside] + Phosphate [inside] + H+ [inside] + Gentamicin C1 [outside] (rxn18829; gapfilling)
H2O [inside] + ATP [inside] + Gentamicin X2 [inside] => ADP [inside] + Phosphate [inside] + H+ [inside] + Gentamicin X2 [outside] (rxn18830; gapfilling)
H2O [inside] + ATP [inside] + JI-20A [inside] => ADP [inside] + Phosphate [inside] + H+ [inside] + JI-20A [outside] (rxn18831; gapfilling)
H2O [inside] + ATP [inside] + Gentamicin C1a [inside] => ADP [inside] + Phosphate [inside] + H+ [inside] + Gentamicin C1a [outside] (rxn18832; gapfilling)
H2O [inside] + ATP [inside] + gentamicin B [inside] => ADP [inside] + Phosphate [inside] + H+ [inside] + gentamicin B [outside] (rxn18833; gapfilling)
H2O [inside] + ATP [inside] + gentamicin B1 [inside] => ADP [inside] + Phosphate [inside] + H+ [inside] + gentamicin B1 [outside] (rxn18834; gapfilling)
H2O [inside] + ATP [inside] + Fortimicin KL1 [inside] => ADP [inside] + Phosphate [inside] + H+ [inside] + Fortimicin KL1 [outside] (rxn18835; gapfilling)
H2O [inside] + ATP [inside] + Toyomycin [inside] => ADP [inside] + Phosphate [inside] + H+ [inside] + Toyomycin [outside] (rxn18844; gapfilling)
H2O [inside] + ATP [inside] + olivomycin A [inside] => ADP [inside] + Phosphate [inside] + H+ [inside] + olivomycin A [outside] (rxn18845; gapfilling)
H2O [inside] + ATP [inside] + durhamycin A [inside] => ADP [inside] + Phosphate [inside] + H+ [inside] + durhamycin A [outside] (rxn18846; gapfilling)
H2O [inside] + ATP [inside] + 4,5-Methylenedioxy-6-hydroxyaurone [inside] => ADP [inside] + Phosphate [inside] + H+ [inside] + 4,5-Methylenedioxy-6-hydroxyaurone [outside] (rxn18854; gapfilling)
H2O [inside] + ATP [inside] + Streptothricin F [inside] => ADP [inside] + Phosphate [inside] + H+ [inside] + Streptothricin F [outside] (rxn18855; gapfilling)
H2O [inside] + ATP [inside] + Cephamycin C [inside] => ADP [inside] + Phosphate [inside] + H+ [inside] + Cephamycin C [outside] (rxn18857; gapfilling)
H2O [inside] + ATP [inside] + Methicillin [inside] => ADP [inside] + Phosphate [inside] + H+ [inside] + Methicillin [outside] (rxn18858; gapfilling)
H2O [inside] + ATP [inside] + Cefalexin [inside] => ADP [inside] + Phosphate [inside] + H+ [inside] + Cefalexin [outside] (rxn18859; gapfilling)
H2O [inside] + ATP [inside] + Cefaloridine [inside] => ADP [inside] + Phosphate [inside] + H+ [inside] + Cefaloridine [outside] (rxn18860; gapfilling)
H2O [inside] + ATP [inside] + Cefalotin [inside] => ADP [inside] + Phosphate [inside] + H+ [inside] + Cefalotin [outside] (rxn18861; gapfilling)
H2O [inside] + ATP [inside] + cephalosporin 87/312 [inside] => ADP [inside] + Phosphate [inside] + H+ [inside] + cephalosporin 87/312 [outside] (rxn18862; gapfilling)
H2O [inside] + ATP [inside] + Imipenem [inside] => ADP [inside] + Phosphate [inside] + H+ [inside] + Imipenem [outside] (rxn18863; gapfilling)